Senescent cells regulate macrophage polarization through secretome and cGAS-STING pathway
The cGAS-STING pathway in senescence and aging-related diseases: mechanisms and therapeutic opportunities. Shiqing Tan, et al. Cell Commun Signal. 2026;24(NA). PMC13170000, F6

Senescent cells regulate macrophage polarization through secretome and cGAS-STING pathway. A Regulation of macrophage polarization by senescent cell secretome. Senescent cells promote macrophage recruitment and polarization through the secretion of various cytokines. For example, senescent fibro-adipogenic progenitors (FAPs) secrete CCL2 and osteopontin (OPN, encoded by Spp1), which significantly enhance macrophage recruitment and drive their polarization toward the M2 phenotype. Senescent fibroblasts produce the key SASP factor IL-33, which strongly promotes M2 polarization. Senescent human gingival fibroblasts (I-GFs) exhibit significantly elevated expression of SASP factors (IL-1β, IL-6, TGF-β, and IL-8), and their conditioned medium induces macrophage polarization toward the pro-inflammatory M1 phenotype. Additionally, the accumulation of cytoplasmic DNA in senescent cells activates the cGAS-STING pathway, leading to cytokine secretion, suggesting that this pathway may partially mediate senescent cell regulation of macrophage polarization. B Direct regulation of polarization by intrinsic cGAS-STING signaling in macrophages. Beyond the paracrine effects of senescent cells, the activity of the cGAS-STING pathway in macrophages directly influences the M1/M2 polarization balance: Activation of cGAS-STING (e.g., by mtDNA or cGAMP nanocomplexes) promotes M1 polarization, resulting in a pro-inflammatory phenotype and anti-tumor effects, whereas inhibition of cGAS-STING (e.g., by C176, quercetin, or astragalus polysaccharides) promotes M2 polarization, leading to an anti-inflammatory phenotype and immunosuppressive functions

Possible Homo sapiens genes, matched automatically to the figure's text: CCL2, IL33, CGAS
